Regulog: MntR - Staphylococcaceae
Species: Staphylococcaceae
Database: RegPrecise 3
Biological process: Manganese homeostasis
Effector: Manganese ion, (Mn2+)
Regulator family: DtxR
Regulator type: Transcription factor
Regulation mode: repressor
Genomes: Staphylococcus aureus subsp. aureus N315 (4 genes); Staphylococcus epidermidis ATCC 12228 (4 genes); Staphylococcus haemolyticus JCSC1435 (4 genes); Staphylococcus saprophyticus subsp. saprophyticus ATCC 15305 (4 genes); Staphylococcus carnosus subsp. carnosus TM300 (4 genes); Macrococcus caseolyticus JCSC5402 (4 genes); Staphylococcus capitis SK14 (4 genes)
Most common sites: AAATTAGGTTAACCTAAACT, AAATTAGGTTAGCCTAAAAA, TTTTTAGGTTGACCTAACTT, AATTTAGGTTGACCTAAACA, TAATTAGGTTAGCCTAAACT, TTTTTAGGTTGACCTAATAT

Regulated gene orthologs, most conserved first:
- mntH (Mn2+/Fe2+ transporter, NRAMP family): 7 of 7 genomes (SA0956, SE0803, SH1847, SSP1685, Sca_0731, MCCL_0368, STACA0001_2258)
- mntA (manganese ABC transport system ATPase component MntA): 7 of 7 genomes (SA0589, SE0407, SH0143, SSP2086, Sca_0275, MCCL_0095, STACA0001_0395)
- mntB (manganese ABC transport system membrane protein MntB): 7 of 7 genomes (SA0588, SE0406, SH0142, SSP2087, Sca_0274, MCCL_0094, STACA0001_0396)
- mntC (manganese ABC transport system substrate-binding protein MntC): 7 of 7 genomes (SA0587, SE0405, SH0141, SSP2088, Sca_0273, MCCL_0093, STACA0001_0397)
